Pre-implantation embryo
Organism: Homo sapiens. WikiPathways WP3527.
Classified as: signaling pathway pertinent to development; regulatory pathway

The source of this pathway is RNA-Seq data from single-cell pre-implantation embryos, Supplemental Table 1 from Yan et al..

Analysis options for running the single-cell analysis workflow in AltAnalyze (ICGS):
* For optimal filtering (not too restrictive), change the Fold change filter cutoff from 10 to 100 and the Minimum number of samples differing from 3 to 2.
* Change the Select the column clustering method to hopach.
* The final ICGS cell cluster groups (hopach) were further analyzed to identify genes with restricted expression in one of the identified sub-populations using the MarkerFinder algorithm in AltAnalyze (RPKM>1). 
* MarkerFinder identified genes for each sub-population (e.g., 8-cell pattern 1) were further filtered for DNA-binding and RNA-binding factors, that are reported in this pathway.

Proteins on this pathway have targeted assays available via the CPTAC Assay Portal.

Interactions:
- CDX2 leads to vesicle (PMID 16484492)
- TEAD4 leads to nucleus (PMID 16484492)

Also drawn, without a connecting line: (MIR290, MIR295); LEUTX; NANOGNB; FOXD1; ESRRA; BARX2; FOXQ1; IRX5; DPRX; DLX2; GATA3; NR3C2; MXD1; HNRNPAB; BATF3; SIX3; CELF3; TFAP2B; ARGFX; IRF4; H2AFY2 (MACROH2A2); NKX2-1; GATA2; TPRX1; MYBL1; DDIT3; DPPA3; ELAVL1; ZSCAN4; NLRP5; ZFP36; SMARCA4; ZAR1; KHSRP; CDH1; DNMT3L; E2F5; PBX1; POU5F1; ZFP36L2; ATP1A1; EGR1; HMGA1; SOX2; PADI6; AQP3; ZFP42; MTA3; TCF7L1; NANOG; MOS; AQP9; KLF4; FOSB; SOX11; TBX3; SOX8; MIR302A

Genes and proteins (59): MACROH2A2, BARX2, TEAD4, DDIT3, IRX5, NR3C2, SIX3, E2F5, KHSRP, DPPA3, ZFP36L2, NLRP5, CELF3, NANOGNB, BATF3, FOXD1, PADI6, NKX2-1, GATA3, ELAVL1, ZAR1, ZSCAN4, EGR1, ARGFX, HNRNPAB, ESRRA, GATA2, MYBL1, IRF4, TPRX1, DPRX, MOS, LEUTX, ZFP36, DLX2, MXD1, FOXQ1, TFAP2B, HMGA1, PBX1, SOX11, TCF7L1, FOSB, MTA3, SOX8, SOX2, POU5F1, NANOG, KLF4, DNMT3L, ZFP42, TBX3, CDX2, SMARCA4, CDH1, ATP1A1, AQP3, AQP9, MIR302A

Diagram labels: ICM; EPI; ESC; Oocyte; 1-cell; 2-cell; 4-cell; 8-16-cell; 16-32-cell; Early blastocyst; Late blastocyst; 8-cell pattern 2; DNA-binding; 8-cell pattern 1; Morulae pattern 1; 8-cell pattern 3; Morulae pattern 2; Embryonic Genome Activation; RNA Stabilization by RBPs; Maternal
Literature for components:
- MIR290: PMID 12919684
- MIR302A: PMID 20870751
References:
- Bell CE et al. (2008) Genomic RNA profiling and the programme controlling preimplantation mammalian development. Mol Hum Reprod. PMID 19043080
- Houbaviy HB et al. (2003) Embryonic stem cell-specific MicroRNAs. Dev Cell. PMID 12919684
- Zernicka-Goetz M et al. (2009) Making a firm decision: multifaceted regulation of cell fate in the early mouse embryo. Nat Rev Genet. PMID 19536196
- Theunissen TW et al. (2014) Systematic identification of culture conditions for induction and maintenance of naive human pluripotency. Cell Stem Cell. PMID 25090446
- Deb K et al. (2006) Cdx2 gene expression and trophectoderm lineage specification in mouse embryos. Science. PMID 16484492
- Yan L et al. (2013) Single-cell RNA-Seq profiling of human preimplantation embryos and embryonic stem cells. Nat Struct Mol Biol. PMID 23934149
- Lin SL et al. (2011) Regulation of somatic cell reprogramming through inducible mir-302 expression. Nucleic Acids Res. PMID 20870751